Organism: Homo sapiens
Category: Signaling

## Proteins
TNFAIP3-interacting protein 2 (TNIP2, Q8NFZ5); 5'-nucleotidase (NT5E, P21589)

## Compounds and other labels in the diagram
1-Methylhistidine

Pathway: A20 mechanism pathway 1560515737 (PW122528)